1-stearoyl-2-oleoyl-sn-glycero-3-phosphocholine
Homo sapiens, Comparative Toxicogenomics Database, MeSH C027891

Effects on cell and tissue processes:
- [[Polystyrenes results in increased abundance of Microplastics] which affects metabolic process] which results in decreased abundance of 1-stearoyl-2-oleoyl-sn-glycero-3-phosphocholine, in Liver, Epithelial Cells, Cell Line, Transformed (PMID 38065500)
